VPS13D (Homo sapiens): relations recorded in Comparative Toxicogenomics Database
Gene-to-gene relations here were derived automatically, often by joining two papers through a shared chemical. They need not mean that one gene acts on the other.

VPS13D has its expression controlled by INS [PMID 28628672].
VPS13D has its state changed by AQP7 [PMID 11972053, 32406909]; AQP9 [PMID 11972053, 19341753, 32406909]; AS3MT [PMID 28537708, 32406909]; CTSL [PMID 23968587, 32406909]; GSTO1 [PMID 16930657, 32406909]; PNP [PMID 12928150, 19248796, 32406909]; SLCO1B1 [PMID 16479312, 32406909].
VPS13D is affected by (-)-demecolcine [PMID 23649840]; (-)-epigallocatechin 3-gallate [PMID 22079256]; 17beta-estradiol [PMID 23019147]; 3-isobutyl-1-methyl-7H-xanthine [PMID 28628672]; Arsenic [PMID 25304211]; CGP 52608 [PMID 28238834]; Delta(9)-tetrahydrocannabinol [PMID 29691375]; FR900359 [PMID 37730182]; Lactic Acid [PMID 30851411]; N(alpha)-methyl-L-tryptophan [PMID 31054353]; Resveratrol [PMID 23557933]; Vincristine [PMID 23649840]; Vitamin E [PMID 19244175]; acrolein [PMID 32845096]; aflatoxin B1 [PMID 27153756]; all-trans-retinoic acid [PMID 23724009]; aristolochic acid A [PMID 33212167]; arsenite(3-) [PMID 32406909]; benzo[a]pyrene [PMID 27901495, 30157460]; benzo[e]pyrene [PMID 30157460]; bisphenol A [PMID 31601247]; bisphenol F [PMID 28628672]; butanal [PMID 26079696]; caffeine [PMID 35688186]; cisplatin [PMID 27594783].
VPS13D is affected by cyclosporin A [PMID 27989131]; dexamethasone [PMID 28628672]; dicrotophos [PMID 28302478]; folic acid [PMID 21867686]; indometacin [PMID 28628672]; methapyrilene [PMID 30157460]; methotrexate [PMID 24449571]; ozone [PMID 32845096]; paracetamol [PMID 21420995]; pentanal [PMID 26079696]; potassium chromate [PMID 22079256]; silicon dioxide [PMID 25895662]; trichostatin A [PMID 24935251]; uranium atom [PMID 15672453]; valproic acid [PMID 23179753, 29154799].
VPS13D is in a complex with G3BP1; RORA.